MNXR204661: reaction in the MetaNetX namespace

Reaction: NADH + trans-Dodec-2-enoyl-[acyl-carrier protein] = Dodecanoyl-ACP (n-C12:0ACP) + NAD(+)
Not balanced or not checked.
Compounds:
- NADH (MNXM10; chebi:57945), C21H27N7O14P2, charge -2, SMILES NC(=O)C1=CN([C@@H]2O[C@H](COP(=O)([O-])OP(=O)([O-])OC[C@H]3O[C@@H](N4C=NC5=C4N=CN=C5N)[C@H](O)[C@@H]3O)[C@@H](O)[C@H]2O)C=CC1
- trans-Dodec-2-enoyl-[acyl-carrier protein] (MNXM1564105; vmhM:tddec2eACP), C23H41N2O8PS*, charge -1, SMILES [*]OP(=O)([O-])OCC(C)(C)C(O)C(=O)NCCC(=O)NCCSC(=O)C=CCCCCCCCCC
- Dodecanoyl-ACP (n-C12:0ACP) (MNXM1563945; vmhM:ddcaACP), C12H23OS*, charge 0, SMILES [*]SC(=O)CCCCCCCCCCC
- NAD(+) (MNXM8; chebi:57540), C21H26N7O14P2, charge -1, SMILES NC(=O)C1=CC=C[N+]([C@@H]2O[C@H](COP(=O)([O-])OP(=O)([O-])OC[C@H]3O[C@@H](N4C=NC5=C4N=CN=C5N)[C@H](O)[C@@H]3O)[C@@H](O)[C@H]2O)=C1

The same reaction in each source database:
- VMH EAR120x: h + Nicotinamide adenine dinucleotide - reduced + trans-Dodec-2-enoyl-[acyl-carrier protein] => Nicotinamide adenine dinucleotide + Dodecanoyl-ACP (n-C12:0ACP)
